Possible Homo sapiens genes, matched automatically to the figure's text: KLF4, SOCS1, PTEN, COXFA4, IRS1, SAMD9L, CERK
Possible Mus musculus genes, matched automatically to the figure's text: Klf4, Socs1, Pten, Coxfa4, Irs1, Cerk

Caption: Novel mechanisms for the development of extracellular miRNA-associated insulin resistance during obesity. miR-27a, miR-34a, miR-141-3p, miR-155, miR210, and miR-222 in extracellular vesicles secreted from the adipose tissue affect the insulin signaling pathway in macrophage, liver, and muscle cells. CERK, ceramide kinase; IRS-1, insulin receptor substrate 1; KLF, Kruppel-like factor 4; miRNA, microRNA; NDUFA4, NADH dehydrogenase (ubiquinone) 1ɑ subcomplex 4; PPARγ, peroxisome proliferator-activated receptor γ; PTEN, phosphatase and tensin homolog; SOCS1, suppressor of cytokine signaling 1.
Paper: Potential Roles of Adipocyte Extracellular Vesicle–Derived miRNAs in Obesity-Mediated Insulin Resistance. Yujeong Kim, et al. Adv Nutr. 2021 Mar;12(2):566-574. PMC8009749, F1
Pathway figure: Roles of Adipocyte Extracellular Vesicle–Derived miRNAs in Obesity-Mediated Insulin Resistance
